CMP-8-amino-3,8-dideoxy-D-manno-oct-2-ulosonic acid (cpd17004) in ModelSEED biochemistry

formula C17H26N4O14P, charge 0, mass 541.0

Formed in:
- NAD + L-Glutamate + CMP-KDO <=> NADH + 2-Oxoglutarate + H+ + CMP-8-amino-3,8-dideoxy-D-manno-oct-2-ulosonic acid (rxn13680)
Consumed in:
- Lipid A disaccharide + CMP-8-amino-3,8-dideoxy-D-manno-oct-2-ulosonic acid <=> CMP + H+ + Kdo8N-lipid IV(A) (rxn13725)